Pathway figure: Phytochrome B and REVEILLE1/2-mediated signalling controls seed dormancy and germination in Arabidopsis
Paper: Phytochrome B and REVEILLE1/2-mediated signalling controls seed dormancy and germination in Arabidopsis. Zhimin Jiang, et al. Nat Commun. 2016;7:12377. PMC4987513, F5

Caption: During seed development, the transcripts of RVE1 and RVE2 are increasingly accumulated to induce and maintain seeds at the dormant state. Red light triggers the activation of phyB (Pfr form), which represses RVE1 and RVE2 expression, leading to the de-suppression of the GA biosynthetic gene GA3ox2 and the accumulation of bioactive GAs, and consequently the induction of seed germination.
